Curated chemical-gene interactions, Comparative Toxicogenomics Database
Organism: Danio rerio

Effects on cell and tissue processes:
- [the compound affects embryo development] which affects bone development, in Embryo, Nonmammalian, Jaw (PMID 34838787)
- [the compound affects embryo development] which affects bone development, in Embryo, Nonmammalian, Tail (PMID 34838787)
- [the compound affects embryo development] which affects brain development, in Embryo, Nonmammalian, Cerebral Cortex (PMID 34838787)
- [the compound affects embryo development] which affects developmental growth, in Embryo, Nonmammalian (PMID 34838787)
- the compound affects embryo development, in Embryo, Nonmammalian (PMID 34838787)
- [the compound affects embryo development] which affects eye development, in Embryo, Nonmammalian, Eye (PMID 34838787)
- [the compound affects embryo development] which affects pericardium development, in Embryo, Nonmammalian, Pericardium (PMID 34838787)

Compound: 1-hydroxy-2-naphthoic acid (MeSH C050175)
